Pathway figure: Dopamine Receptors: Is It Possible to Become a Therapeutic Target for Depression?
Paper: Dopamine Receptors: Is It Possible to Become a Therapeutic Target for Depression?. Fangyi Zhao, et al. Front Pharmacol. 2022;13:947785. PMC9428607, F2
Text mining of the figure suggests these Homo sapiens genes: DRD5, DRD1, DRD4, DRD2, DRD3, GSK3A, GSK3B

Caption: Schematic diagram of D1-like dopamine receptor and D2-like dopamine receptor activation signaling cascade. Upon activation of the dopamine D1-like receptor, activated PKA mediates the phosphorylation of DARPP-32, which acts as an effective inhibitor of PP-1, which in turn dephosphorylates another phosphatase STEP. Dopamine D1-like receptor activation mediates dopamine-dependent inhibitory cascades by increasing ERK phosphorylation by blocking the dephosphorylation of STEP. Numerous studies have demonstrated that modulation of the cAMP/PKA signaling pathway can improve depression. D2-like receptor activation promotes phosphorylation/activation of Akt and phosphorylation/inactivation of its substrate GSK-3β. The physiological significance of this D2 receptor-activated Akt/GSK3 signaling has been extensively discussed in terms of neuroprotection against oxidative stress in depression. In addition, numerous studies have also shown that the PI3K/Akt pathway has an integral role in the treatment of depression. PLC, Phospholipase C; IP3, Inositol triphosphate; CamKII, calmodulin-dependent protein kinase II; DAG, diacylglycerol; PKC, protein kinase C; GluA1, glutamate A1; GluN2B, Glutamate Receptor Ionotropic, NMDA 2B; AC, Adenylyl cyclase; cAMP, cyclic adenosine monophosphate; PKA, Protein Kinase A; DARPP-32, Dopamine- and cAMP-regulated phosphoprotein; PP-1, protein phosphatase-1; STEP, striatal-enriched tyrosine phosphatase; ERK, extracellular-signal-regulated kinases; βArr2, β-arrestin-2; PP2A, protein phosphatase 2A; Akt, protein kinase B; PI3K, phosphatidylinositol-3; GSK3, glycogen synthase kinase 3.
